RbsR regulon
Lactobacillus fermentum IFO 3956, RegPrecise 3

Biological process: Ribose utilization
Effector: Ribose
Regulator family: LacI
Regulator locus tag: LAF_1343
Regulog: RbsR - Lactobacillaceae
Regulator type: Transcription factor
Regulation mode: repressor
Size: 5 genes in 3 operons
Method: comparative genomics reconstruction; positions are relative to the first gene's start codon

Regulated operons:
Operon rbsK-rbsD-rbsP
  Site: TACGTAAAAGGTTTTAACAA at -59 (score 6.2)
  rbsK (LAF_1738): Ribokinase (EC 2.7.1.15)
  rbsD (LAF_1737): D-ribose pyranase (D-ribose mutarotase) (EC 5.5.1.n1)
  rbsP (LAF_1736): Predicted ribose permease
Operon rbsR
  Site: TTAGTAAACTGTTTTATTAA at -44 (score 6)
  rbsR (LAF_1343): Transcriptional repressor of ribose utilization, LacI family
Operon rbsK
  Site: AACGTAAAACGATTTACTGA at -47 (score 5)
  rbsK (LAF_1689): Ribokinase (EC 2.7.1.15)
